Organism: Lactobacillus acidophilus (strain ATCC 700396 / NCK56 / N2 / NCFM)

Sub-pathway: L-seryl-tRNA(Sec) from L-serine and tRNA(Sec)
Step 1 of 1: Serine--tRNA ligase, gene serS (LBA1626), UniProt Q5FIN5, EC 6.1.1.11
  tRNA(Ser) + L-serine + ATP = L-seryl-tRNA(Ser) + AMP + diphosphate + H(+) [RHEA:12292]
  tRNA(Sec) + L-serine + ATP = L-seryl-tRNA(Sec) + AMP + diphosphate + H(+) [RHEA:42580]
  Location: Cytoplasm
  Function: Catalyzes the attachment of serine to tRNA(Ser). Is also able to aminoacylate tRNA(Sec) with serine, to form the misacylated tRNA L-seryl-tRNA(Sec), which will be further converted into selenocysteinyl-tRNA(Sec).
  Evidence for the pathway: by sequence model

Pathway: selenocysteinyl-tRNA(Sec) biosynthesis (aminoacyl-trna biosynthesis) in Lactobacillus acidophilus (strain ATCC 700396 / NCK56 / N2 / NCFM).
